Organism: Burkholderia cenocepacia (strain HI2424)

Sub-pathway: glycine from L-threonine
Step 1 of 2: L-threonine 3-dehydrogenase, gene tdh (Bcen2424_5702), UniProt A0B459, EC 1.1.1.103
  L-threonine + NAD(+) = (2S)-2-amino-3-oxobutanoate + NADH + H(+) [RHEA:13161]
  Cofactors: Zn(2+)
  Location: Cytoplasm
  Function: Catalyzes the NAD(+)-dependent oxidation of L-threonine to 2-amino-3-ketobutyrate.
  Evidence for the pathway: by sequence model

Pathway: L-threonine degradation via oxydo-reductase pathway (amino-acid degradation) in Burkholderia cenocepacia (strain HI2424).
